usp44 (ZFIN:ZDB-GENE-040426-774)
GO-CAM causal activity model. Organism: Danio rerio.

Annotated activities:
- usp44 acts causally upstream of or within central nervous system morphogenesis [mutant phenotype: PMID 20040115]
- usp44 acts causally upstream of or within cranial skeletal system development [mutant phenotype: PMID 28450118]